MNXR184571: mRNA (guanine-N(7))-methyltransferase

Reaction: G5-pppR-mRNAs (MNXM1102149) + S-adenosyl-L-methionine (MNXM1363767) = S-adenosyl-L-homocysteine (MNXM1102167)
Not balanced or not checked.
Compounds:
- G5-pppR-mRNAs (MNXM1102149; seedM:cpd27096), C15H19N5O20P4*2, charge -4, SMILES [*]OP(=O)([O-])O[C@H]1[C@@H](O)[C@H]([*])O[C@@H]1COP(=O)([O-])OP(=O)([O-])OP(=O)([O-])OC[C@H]1O[C@@H](N2C=NC3=C2N=C(N)NC3=O)[C@H](O)[C@@H]1O
- S-adenosyl-L-methionine (MNXM1363767; chebi:59789), C15H23N6O5S, charge 1, SMILES C[S+](CC[C@H]([NH3+])C(=O)[O-])C[C@H]1O[C@@H](N2C=NC3=C2N=CN=C3N)[C@H](O)[C@@H]1O
- S-adenosyl-L-homocysteine (MNXM1102167; chebi:57856), C14H20N6O5S, charge 0, SMILES NC1=NC=NC2=C1N=CN2[C@@H]1O[C@H](CSCC[C@H]([NH3+])C(=O)[O-])[C@@H](O)[C@H]1O
EC numbers: 2.1.1.56 (mRNA (guanine-N(7))-methyltransferase)

The same reaction in each source database:
- ModelSEED rxn42370: S-Adenosyl-L-methionine + G5-pppR-mRNAs = S-Adenosyl-homocysteine + H+
